IRF2 (interferon regulatory factor 2)
Homo sapiens, CollecTRI2

Regulator class: DNA-binding transcription factor
Content: signed links from curated resources and from text mining of abstracts (ExTRI2); counts in brackets are statements of an increase or a decrease

Activated targets (55):
- IFI35 (interferon induced protein 35): ExTRI2, NTNU Curated (3 up, 0 down); PMID 23226549
- MYH9 (myosin heavy chain 9): ExTRI2, GEREDB (3 up, 0 down); PMID 15496418
- VCAM1 (vascular cell adhesion molecule 1): ExTRI2, NTNU Curated (2 up, 1 down); PMID 9625761, 9490737, 38194130, 14505489
- ERAP1 (endoplasmic reticulum aminopeptidase 1): ExTRI2; PMID 31471524
- OGN (osteoglycin): ExTRI2, GEREDB; PMID 12835654
- IL4 (interleukin 4): ExTRI2, TRRUST, CytReg (4 up, 4 down); PMID 7930616, 12479817, 8530153, 29563175
- BCL2L1 (BCL2 like 1): ExTRI2 (2 up, 0 down); PMID 18207304
- STAT3 (signal transducer and activator of transcription 3): ExTRI2; PMID 17339457
- USP18 (ubiquitin specific peptidase 18): ExTRI2, NTNU Curated (2 up, 0 down); PMID 11854279
- IL10 (interleukin 10): CytReg; PMID 12817009
- FASLG (Fas ligand): ExTRI2, NTNU Curated (2 up, 0 down); PMID 10725705
- TLR4 (toll like receptor 4): ExTRI2; PMID 17059692, 26936111
- NF1 (neurofibromin 1): ExTRI2 (2 up, 0 down); PMID 17200120
- TAP1 (transporter 1, ATP binding cassette subfamily B member): ExTRI2, TRRUST, SIGNOR, NTNU Curated, DoRothEA_A (7 up, 0 down); PMID 15778351
- STAT1 (signal transducer and activator of transcription 1): ExTRI2; PMID 18652890
- CYBB (cytochrome b-245 beta chain): ExTRI2, GEREDB (5 up, 0 down); PMID 8798551
- AMER1 (APC membrane recruitment protein 1): ExTRI2 (2 up, 0 down); PMID 35115027
- MYD88 (MYD88 innate immune signal transduction adaptor): ExTRI2; PMID 7567467
- TNFSF13B (TNF superfamily member 13b): ExTRI2 (2 up, 0 down); PMID 26590315
- IL12B (interleukin 12B): ExTRI2 (3 up, 0 down); PMID 10415056, 27028860
- IL1B (interleukin 1 beta): ExTRI2 (4 up, 0 down); PMID 11359842, 34992348, 34878155
- IL6 (interleukin 6): ExTRI2, CytReg (2 up, 0 down); PMID 7499267, 34992348
- NFATC1 (nuclear factor of activated T cells 1): ExTRI2 (2 up, 0 down); PMID 34488926
- APOL1 (apolipoprotein L1): ExTRI2; PMID 32671843, 25100047
- IFI27 (interferon alpha inducible protein 27): ExTRI2, NTNU Curated; PMID 11722583
- CXCL11 (C-X-C motif chemokine ligand 11): ExTRI2, CytReg (2 up, 1 down); PMID 17202361, 19299558
- TRIM14 (tripartite motif containing 14): ExTRI2 (2 up, 0 down); PMID 31150153
- TRIM21 (tripartite motif containing 21): ExTRI2, NTNU Curated (2 up, 0 down); PMID 23975864
- IL15RA (interleukin 15 receptor subunit alpha): ExTRI2 (2 up, 0 down); PMID 23787026
- NXF1 (nuclear RNA export factor 1): ExTRI2; PMID 31471524
- CFTR (CF transmembrane conductance regulator): ExTRI2; PMID 23689137
- CTNNB1 (catenin beta 1): ExTRI2; PMID 33735820
- IRF9 (interferon regulatory factor 9): ExTRI2; PMID 7843405
- CIITA (class II major histocompatibility complex transactivator): ExTRI2, TRRUST, SIGNOR, NTNU Curated, DoRothEA_A (12 up, 0 down); PMID 10557076, 10956389, 11464288, 12493643, 16982896
- MELTF (melanotransferrin): ExTRI2; PMID 20129639
- CASP4 (caspase 4): ExTRI2 (3 up, 0 down); PMID 31353801, 34992348, 31379068
- TAP2 (transporter 2, ATP binding cassette subfamily B member): ExTRI2; PMID 11238639
- IL18 (interleukin 18): ExTRI2 (2 up, 0 down); PMID 34878155, 34992348
- CLDN7 (claudin 7): ExTRI2 (2 up, 0 down); PMID 34815759
- INPP4B (inositol polyphosphate-4-phosphatase type II B): ExTRI2; PMID 28579269
- TLR5 (toll like receptor 5): ExTRI2; PMID 17059692
- TMEM132A (transmembrane protein 132A): ExTRI2; PMID 10557076
- IL7 (interleukin 7): ExTRI2, CytReg (7 up, 3 down); PMID 15226432, 23787026, 23554911
- PRDM1 (PR/SET domain 1): ExTRI2; PMID 22773153
- CCL5 (C-C motif chemokine ligand 5): CytReg (2 up, 0 down); PMID 11413310, 15860458
- ERAP2 (endoplasmic reticulum aminopeptidase 2): ExTRI2, TRRUST (2 up, 0 down); PMID 15691326
- GSDMD (gasdermin D): ExTRI2 (6 up, 0 down); PMID 31113851, 34212273, 34992348
- CASP8 (caspase 8): ExTRI2, HTRI, NTNU Curated (2 up, 0 down); PMID 17036321
- IFNA4 (interferon alpha 4): CytReg; PMID 9268360
- TLR3 (toll like receptor 3): ExTRI2 (6 up, 0 down); PMID 25960866, 28970238, 17059692
- CTSS (cathepsin S): NTNU Curated; PMID 11970993
- CENPN (centromere protein N): ExTRI2; PMID 34893086
- FAM111A (FAM111 trypsin like peptidase A): ExTRI2 (3 up, 0 down); PMID 34930359, 28320935
- RIGI (RNA sensor RIG-I): ExTRI2 (2 up, 0 down); PMID 20034464
- ITGA2B (integrin subunit alpha 2b): ExTRI2, GEREDB (2 up, 0 down); PMID 19818776

Repressed targets (33):
- ANXA10 (annexin A10): ExTRI2; PMID 32248979
- MYB (MYB proto-oncogene, transcription factor): ExTRI2; PMID 10739671
- MMP1 (matrix metallopeptidase 1): ExTRI2 (0 up, 3 down); PMID 31350707
- IL22 (interleukin 22): ExTRI2; PMID 29305258
- IFNB1 (interferon beta 1): ExTRI2, TRRUST, CytReg, GEREDB, NTNU Curated (11 up, 22 down); PMID 8021262, 17073600, 15494505, 8035474, 1431317, 1630448, 1886766, 7929448 and 13 more
- AGTR2 (angiotensin II receptor type 2): ExTRI2, GEREDB (1 up, 2 down); PMID 7650042, 9115258
- PTGS2 (prostaglandin-endoperoxide synthase 2): ExTRI2, GEREDB (3 up, 4 down); PMID 12537697, 10859338, 38194130
- CXCL10 (C-X-C motif chemokine ligand 10): ExTRI2, CytReg (2 up, 1 down); PMID 17167270, 33689775
- CXCR4 (C-X-C motif chemokine receptor 4): ExTRI2, TRRUST (0 up, 2 down); PMID 21447649
- IFNG (interferon gamma): ExTRI2 (2 up, 2 down); PMID 17709541, 10415056, 27028860
- PTPN13 (protein tyrosine phosphatase non-receptor type 13): ExTRI2; PMID 29899829
- IFNGR1 (interferon gamma receptor 1): ExTRI2, TRRUST (0 up, 3 down); PMID 18281489
- TNFSF10 (TNF superfamily member 10): CytReg (1 up, 1 down); PMID 15241475
- NOS2 (nitric oxide synthase 2): ExTRI2, NTNU Curated (1 up, 5 down); PMID 10075021, 29305258, 10714557, 22744333, 18511292, 8617930
- ISYNA1 (inositol-3-phosphate synthase 1): ExTRI2; PMID 26510961
- SOCS1 (suppressor of cytokine signaling 1): ExTRI2; PMID 10820262
- IRF1 (interferon regulatory factor 1): ExTRI2, NTNU Curated (1 up, 5 down); PMID 10321737, 11716756, 18395009, 18652890, 18514056
- EIF2AK2 (eukaryotic translation initiation factor 2 alpha kinase 2): ExTRI2; PMID 11160738
- MIR664A (microRNA 664a): ExTRI2; PMID 31138473
- ESR1 (estrogen receptor 1): ExTRI2; PMID 9603248
- TP53 (tumor protein p53): ExTRI2 (0 up, 4 down); PMID 26173586, 28512062, 27277682
- S100G (S100 calcium binding protein G): ExTRI2; PMID 32248979
- IL17A (interleukin 17A): ExTRI2; PMID 30017925, 29305258
- EPO (erythropoietin): ExTRI2; PMID 18207304
- IFNA1 (interferon alpha 1): ExTRI2, NTNU Curated (2 up, 6 down); PMID 8004672, 8062214, 1279237, 25755403, 7930616, 25251598, 31211948, 10321737 and 1 more
- CD274 (CD274 molecule): ExTRI2 (0 up, 5 down); PMID 31471524, 32377817, 30396996, 35149558, 27463676
- CDK2 (cyclin dependent kinase 2): NTNU Curated; PMID 12732645
- DST (dystonin): ExTRI2, TRRUST, SIGNOR, GEREDB, NTNU Curated (0 up, 7 down); PMID 15560761
- TNF (tumor necrosis factor): ExTRI2, CytReg (2 up, 3 down); PMID 18802049, 34992348, 12759457, 29305258
- CXCL3 (C-X-C motif chemokine ligand 3): ExTRI2 (1 up, 2 down); PMID 30905761, 30991021
- HLA-G (major histocompatibility complex, class I, G): ExTRI2 (0 up, 3 down); PMID 8550813
- CASP1 (caspase 1): ExTRI2, NTNU Curated (0 up, 5 down); PMID 17339457, 9931097
- CDKN1A (cyclin dependent kinase inhibitor 1A): ExTRI2, NTNU Curated (1 up, 1 down); PMID 10321737, 10723132, 17363571

Targets with no sign in the literature, given a positive sign by the database's default rules (21):
- BAX (BCL2 associated X, apoptosis regulator): ExTRI2; PMID 22119988, 28579269
- BCL2 (BCL2 apoptosis regulator): ExTRI2; PMID 28579269, 17363571
- BLMH (bleomycin hydrolase): HTRI; PMID 21190945
- CALR (calreticulin): ExTRI2; PMID 26936111
- CASP3 (caspase 3): ExTRI2; PMID 28579269
- CCL2 (C-C motif chemokine ligand 2): ExTRI2; PMID 38194130
- CCND1 (cyclin D1): ExTRI2; PMID 22119988, 17363571
- CD83 (CD83 molecule): ExTRI2; PMID 23339870
- CEACAM1 (CEA cell adhesion molecule 1): HTRI; PMID 21050451
- GBP2 (guanylate binding protein 2): ExTRI2; PMID 34418997
- GRAP2 (GRB2 related adaptor protein 2): ExTRI2; PMID 12554803
- H4C14 (H4 clustered histone 14): GEREDB; PMID 11025449
- IFIT2 (interferon induced protein with tetratricopeptide repeats 2): ExTRI2; PMID 34418997
- IFIT3 (interferon induced protein with tetratricopeptide repeats 3): ExTRI2; PMID 34418997
- IL12RB2 (interleukin 12 receptor subunit beta 2): ExTRI2; PMID 12759457
- KPNA2 (karyopherin subunit alpha 2): ExTRI2; PMID 36199790
- MMP9 (matrix metallopeptidase 9): ExTRI2; PMID 38194130, 22805863
- NR2C1 (nuclear receptor subfamily 2 group C member 1): ExTRI2; PMID 18155158
- POMC (proopiomelanocortin): ExTRI2; PMID 26936111
- RAB4A (RAB4A, member RAS oncogene family): ExTRI2; PMID 31805010
- TLR9 (toll like receptor 9): ExTRI2; PMID 16301648
